Kinetic measurements of one enzymatic reaction
Glycine max: soluble epoxide hydrolase (EC 3.3.2.10), O49857. Source: Soybean epoxide hydrolase: identification of the catalytic residues and probing of the reaction mechanism with secondary kinetic isotope effects (PMID 15596432).
  - forward direction; recombinant; pH 7.4, 26 °C; Km(9,10-Epoxystearic acid) 2.5e-05 M, Vmax/Km(9,10-Epoxystearic acid) 12 l g^-1 s^-1, Vmax 0.0003 mol s^-1 g^-1
  - forward direction
Mycobacterium tuberculosis: soluble epoxide hydrolase (EC 3.3.2.10), ephG (O33283). Source: Structure of an atypical epoxide hydrolase from Mycobacterium tuberculosis gives insights into its function (PMID 16051262).
  - forward direction; recombinant; pH 7.4, 37 °C; Vmax 5e-07 ± 1.667e-07 mol s^-1 g^-1, Km(9,10-Epoxystearic acid) 4.5e-05 ± 1.5e-05 M, concentration(unknown compound) 0.2 to 0.3 mg/ml, kcat/Km(9,10-Epoxystearic acid) 210 ± 65 M^-1 s^-1

Reaction: H2O + 9,10-Epoxystearic acid <-> 9,10-Dihydroxystearic acid (SABIO-RK)